RHEA:37439: a 1-acyl-sn-glycero-3-phosphate + (5Z,8Z,11Z,14Z)-eicosatetraenoyl-CoA = a 1-acyl-2-(5Z,8Z,11Z,14Z)-eicosatetraenoyl-sn-glycero-3-phosphate + CoA

Left side:
- a 1-acyl-sn-glycero-3-phosphate [1-acyl-sn-glycerol 3-phosphate(2−)]: CHEBI:57970; formula C4H6O7PR, charge -2; SMILES *C(=O)OC[C@@H](O)COP(=O)([O-])[O-]
- (5Z,8Z,11Z,14Z)-eicosatetraenoyl-CoA [arachidonoyl-CoA(4−)]: CHEBI:57368; formula C41H62N7O17P3S, charge -4; SMILES CCCCC/C=C\C/C=C\C/C=C\C/C=C\CCCC(=O)SCCNC(=O)CCNC(=O)[C@H](O)C(C)(C)COP(=O)([O-])OP(=O)([O-])OC[C@H]1O[C@@H](n2cnc3c(N)ncnc32)[C@H](O)[C@@H]1OP(=O)([O-])[O-]
Right side:
- a 1-acyl-2-(5Z,8Z,11Z,14Z)-eicosatetraenoyl-sn-glycero-3-phosphate [1-acyl-2-arachidonoyl-sn-glycero-3-phosphate(2−)]: CHEBI:74922; formula C24H36O8PR, charge -2; SMILES *C(=O)OC[C@H](COP(=O)([O-])[O-])OC(=O)CCC/C=C\C/C=C\C/C=C\C/C=C\CCCCC
- CoA [coenzyme A(4−)]: CHEBI:57287; formula C21H32N7O16P3S, charge -4; SMILES CC(C)(COP(=O)([O-])OP(=O)([O-])OC[C@H]1O[C@@H](n2cnc3c(N)ncnc32)[C@H](O)[C@@H]1OP(=O)([O-])[O-])[C@@H](O)C(=O)NCCC(=O)NCCS
Reaction SMILES (left to right): *C(=O)OC[C@@H](O)COP(=O)([O-])[O-].CCCCC/C=C\C/C=C\C/C=C\C/C=C\CCCC(=O)SCCNC(=O)CCNC(=O)[C@H](O)C(C)(C)COP(=O)([O-])OP(=O)([O-])OC[C@H]1O[C@@H](N2C=NC3=C2N=CN=C3N)[C@H](O)[C@@H]1OP(=O)([O-])[O-]>>*C(=O)OC[C@H](COP(=O)([O-])[O-])OC(=O)CCC/C=C\C/C=C\C/C=C\C/C=C\CCCCC.CC(C)(COP(=O)([O-])OP(=O)([O-])OC[C@H]1O[C@@H](N2C=NC3=C2N=CN=C3N)[C@H](O)[C@@H]1OP(=O)([O-])[O-])[C@@H](O)C(=O)NCCC(=O)NCCS
Status: approved, chemically balanced.
Gene Ontology function: GO:0003841 1-acylglycerol-3-phosphate O-acyltransferase activity
Specific form of: a 1-acyl-sn-glycero-3-phosphate + an acyl-CoA = a 1,2-diacyl-sn-glycero-3-phosphate + CoA (RHEA:19709)
General form of 2 reaction(s):
- 1-(9Z-octadecenoyl)-sn-glycero-3-phosphate + (5Z,8Z,11Z,14Z)-eicosatetraenoyl-CoA = 1-(9Z)-octadecenoyl-2-(5Z,8Z,11Z,14Z)-eicosatetraenoyl-sn-glycero-3-phosphate + CoA (RHEA:37443)
- 1-octadecanoyl-sn-glycero-3-phosphate + (5Z,8Z,11Z,14Z)-eicosatetraenoyl-CoA = 1-octadecanoyl-2-(5Z,8Z,11Z,14Z-eicosatetraenoyl)-sn-glycero-3-phosphate + CoA (RHEA:42588)

Literature: PMID:22560221
